pantothenase
Rhea reaction RHEA:12448

Enzyme classification: EC 3.5.1.22, pantothenase
Equation: (R)-pantothenate + H2O = (R)-pantoate + beta-alanine
Left side:
- (R)-pantothenate: CHEBI:29032; formula C9H16NO5, charge -1; SMILES CC(C)(CO)[C@@H](O)C(=O)NCCC(=O)[O-]
- H2O [water]: CHEBI:15377; formula H2O, charge 0; SMILES O
Right side:
- (R)-pantoate: CHEBI:15980; formula C6H11O4, charge -1; SMILES CC(C)(CO)[C@@H](O)C(=O)[O-]
- beta-alanine [β-alanine zwitterion]: CHEBI:57966; formula C3H7NO2, charge 0; SMILES [NH3+]CCC(=O)[O-]
Reaction SMILES (left to right): CC(C)(CO)[C@@H](O)C(=O)NCCC(=O)[O-].[H]O[H]>>CC(C)(CO)[C@@H](O)C(=O)[O-].[NH3+]CCC(=O)[O-]
Status: approved, chemically balanced.
Gene Ontology function: GO:0004593 pantothenase activity
Cross-references: MetaCyc PANTOTHENASE-RXN; KEGG R02474

Literature: PMID:5940928
